Acetyl-CoA + 5,6,7,8-Tetrahydromethanopterin <=> CoA + 5-Methyl-5,6,7,8-tetrahydromethanopterin + CO
KEGG reaction R09096

Equation
Acetyl-CoA + 5,6,7,8-Tetrahydromethanopterin <=> CoA + 5-Methyl-5,6,7,8-tetrahydromethanopterin + CO

Compounds
CoA (C00010, C21H36N7O16P3S)
Acetyl-CoA (C00024, C23H38N7O17P3S)
CO (C00237, CO)
5,6,7,8-Tetrahydromethanopterin (C01217, C30H45N6O16P)
5-Methyl-5,6,7,8-tetrahydromethanopterin (C04488, C31H47N6O16P)

Substrate-product pairs
CoA / Acetyl-CoA (RC00004)
5,6,7,8-Tetrahydromethanopterin / 5-Methyl-5,6,7,8-tetrahydromethanopterin (RC00113)
Acetyl-CoA / CO (RC02963)
Acetyl-CoA / 5-Methyl-5,6,7,8-tetrahydromethanopterin (RC02977)

Pathways
Methane metabolism (map00680)
Metabolic pathways (map01100)
Microbial metabolism in diverse environments (map01120)
Carbon metabolism (map01200)

Modules
Methanogenesis, acetate => methane (M00357)
Acetyl-CoA pathway, CO2 => acetyl-CoA (M00422)

Orthologs
acetyl-CoA decarbonylase/synthase, CODH/ACS complex subunit beta (cdhC, K00193)
acetyl-CoA decarbonylase/synthase, CODH/ACS complex subunit delta (cdhD, acsD, K00194)
acetyl-CoA decarbonylase/synthase, CODH/ACS complex subunit gamma (cdhE, acsC, K00197)

Comment
acetyl-CoA decarbonylase/synthase (ACDS) complex
